Reaction: H2O + 5'-L-Prolyl-floxuridine <-> L-Proline + 5-Fluorodeoxyuridine (SABIO-RK)

Homo sapiens: alpha-amino-acid esterase (EC 3.1.1.43), BPHL (Q86WA6). Source: Nucleoside ester prodrug substrate specificity of liver carboxylesterase (PMID 16223870).
  - H2O + 5'-L-Prolyl-floxuridine => 5-Fluorodeoxyuridine + L-Proline; rate law Michaelis-Menten; recombinant; pH 7.4, 37 °C; kcat 292.6 s^-1, concentration(unknown compound) 0.000103 mg/ml, Km(5'-L-Prolyl-floxuridine) 0.00145 M, kcat/Km(5'-L-Prolyl-floxuridine) 2.018e+05 M^-1 s^-1, concentration(5'-L-Prolyl-floxuridine) 4e-05 to 0.006 M
Sus scrofa: carboxylesterase (EC 3.1.1.1), Q29550. Source: Nucleoside ester prodrug substrate specificity of liver carboxylesterase (PMID 16223870).
  - H2O + 5'-L-Prolyl-floxuridine => L-Proline + 5-Fluorodeoxyuridine; tissue liver; pH 7.4, 37 °C; Vmax 3.283e-05 ± 1e-06 mol s^-1 g^-1, Km(5'-L-Prolyl-floxuridine) 0.00187 ± 0.00015 M, kcat/Km(5'-L-Prolyl-floxuridine) 361.7 M^-1 s^-1, concentration(5'-L-Prolyl-floxuridine) 7.8e-05 to 0.005 M, kcat 0.6767 ± 0.01833 s^-1, concentration(unknown compound) 0.044 mg/ml